Neurotransmitter Agents
Rattus norvegicus, Comparative Toxicogenomics Database, MeSH D018377

Neurotransmitter Agents results in increased expression of protein:
- Ntf3 (PMID 19854260)

Interactions in context:
- Neurotransmitter Agents promotes the reaction [Lead results in increased activity of CASP3 protein] (PMID 16781745)
- N-(2-(4-bromocinnamylamino)ethyl)-5-isoquinolinesulfonamide inhibits the reaction [Neurotransmitter Agents results in increased expression of NTF3 protein] (PMID 19854260)
- Staurosporine inhibits the reaction [Neurotransmitter Agents results in increased expression of NTF3 protein] (PMID 19854260)
- SULT1A1 protein results in increased sulfation of Neurotransmitter Agents (PMID 23026138)
